LRIG1
Organism: Homo sapiens
Identifier: Q96JA1
Protein name: Leucine-rich repeats and immunoglobulin-like domains protein 1

Regulation collected from pathway and interaction resources:
1. EGFR (Epidermal growth factor receptor) activates LRIG1 [BioGRID, HINT, IntAct, SignaLink3; PMID 18542056, 15282549, 15345710, 21071413, 23331499]
2. CBL (E3 ubiquitin-protein ligase CBL) inhibits LRIG1 [SIGNOR; PMID 15282549]
3. CBLC (E3 ubiquitin-protein ligase CBL-C) inhibits LRIG1 [SIGNOR; PMID 15282549]
4. MOG (Myelin-oligodendrocyte glycoprotein) acts on LRIG1 [Cellinker; PMID 32589946]
5. FOXP3 (Forkhead box protein P3) regulates transcription of LRIG1 [HTRIdb; PMID 20554955]
6. Binding partners, no direction known: LRIG3 [HINT, IntAct; PMID 23723069, 33961781]

Intercellular roles and location: adhesion, cell adhesion, cell surface, ecm, extracellular, intracellular, ligand, plasma membrane, plasma membrane transmembrane, transmembrane
SignaLink pathways: Receptor tyrosine kinase